Possible Homo sapiens genes, matched automatically to the figure's text: RHO, FHL2, AR

Caption: Fig. 7. Model of the Rho signalling pathway controlling AR transcriptional activity.
Paper: A novel inducible transactivation domain in the androgen receptor: implications for PRK in prostate cancer. Eric Metzger, et al. EMBO J. 2003 Jan 15;22(2):270-280. PMC140098
Pathway figure: A novel inducible transactivation domain in the androgen receptor: implications for PRK in prostate cancer
